Left side:
- 2'-O-methyluridine: CHEBI:19227; formula C10H14N2O6, charge 0
- 2-oxoglutarate [2-oxoglutarate(2−)]: CHEBI:16810; formula C5H4O5, charge -2; SMILES O=C([O-])CCC(=O)C(=O)[O-]
- O2 [dioxygen]: CHEBI:15379; formula O2, charge 0; SMILES O=O
Right side:
- uridine: CHEBI:16704; formula C9H12N2O6, charge 0; SMILES O=c1ccn([C@@H]2O[C@H](CO)[C@@H](O)[C@H]2O)c(=O)[nH]1
- formaldehyde: CHEBI:16842; formula CH2O, charge 0; SMILES C=O
- succinate [succinate(2−)]: CHEBI:30031; formula C4H4O4, charge -2; SMILES O=C([O-])CCC(=O)[O-]
- CO2 [carbon dioxide]: CHEBI:16526; formula CO2, charge 0; SMILES O=C=O
Status: approved, chemically balanced.

Literature: PMID:41404801

These participants make up RHEA:88683: 2'-O-methyluridine + 2-oxoglutarate + O2 = uridine + formaldehyde + succinate + CO2
